Category: Single-pass membrane protein;Intermembrane side
Organism: Homo sapiens
Source: UniProt location, features

Members (3):
COX11, PISD, TIMM29